Pathway figure: Functional outcomes of the IR/IGF-1R/IRS pathway in normal and breast cancer settings
Paper: Diversity of insulin and IGF signaling in breast cancer: implications for therapy. Michael W. Lero, et al. Mol Cell Endocrinol. ;527:111213-111213. PMC8035314, F2
Automatic matches of the figure's words to Homo sapiens gene names (unchecked): IGF2, IGF1, IGF1R, SHBG

Caption: Ligands are expressed both systemically (from the liver and pancreas) and locally in the breast in both normal and cancer and elevated ligand expression is observed in breast cancer. In normal tissues (on left), stimulation of the IR-B and IGF-1R regulates glucose homeostasis and growth, respectively. In breast cancer (on right), expression of IR-A and IGF-1R is increased. Systemic factors such as obesity and type 2 diabetes (T2D) promote pathway activity by upregulating ligand and receptor expression. Moreover, hypoxic tumor microenvironments enhance IRS-2 expression. The IR/IGF-1R pathway cross-talks with the estrogen receptor (ER) pathway to enhance signaling and promote tumor growth and progression. Targeted inhibitors are shown that disrupt pathway function (white boxes): FMD, fasting mimicking diet; IGFi, inhibitory IGF-1 and IGF-2 antibodies; IGF-1Ri, inhibitory IGF-1R antibodies; RTKi, IR/IGF-1R tyrosine kinase inhibitors; PI3Ki, PI3K inhibitors; SERM, selective estrogen receptor modulators; SERD, selective estrogen receptor degraders. T2D, Type 2 Diabetes; SHBG, sex-hormone binding globulin; IGFBP, insulin-like growth factor binding protein
